RHEA:37923: oleate 10S-lipoxygenase

Enzyme classification: EC 1.13.11.77, oleate 10S-lipoxygenase
Equation: (9Z,12Z,15Z)-octadecatrienoate + O2 = (8E,10S,12Z,15Z)-10-hydroperoxyoctadeca-8,12,15-trienoate
Participants:
- (9Z,12Z,15Z)-octadecatrienoate [α-linolenate]: CHEBI:32387; formula C18H29O2, charge -1; SMILES CC/C=C\C/C=C\C/C=C\CCCCCCCC(=O)[O-]
- O2 [dioxygen]: CHEBI:15379; formula O2, charge 0; SMILES O=O
- (8E,10S,12Z,15Z)-10-hydroperoxyoctadeca-8,12,15-trienoate [(8E,10S,12Z,15Z)-10-hydroperoxyoctadec-8,12,15-trienoate]: CHEBI:75348; formula C18H29O4, charge -1; SMILES CC/C=C\C/C=C\C[C@@H](/C=C/CCCCCCC(=O)[O-])OO
Reaction SMILES (left to right): CC/C=C\C/C=C\C/C=C\CCCCCCCC(=O)[O-].O=O>>CC/C=C\C/C=C\C[C@@H](/C=C/CCCCCCC(=O)[O-])OO
Status: approved, chemically balanced.
Cross-references: MetaCyc RXN-14926; KEGG R10578

Enzymes curated in Swiss-Prot (1 proteins, 1 organisms):
- Pseudomonas aeruginosa: lox, Linoleate 9/13-lipoxygenase (Q8RNT4; experimental; PMID:15028873, PMID:15803390)

Literature: PMID:15028873
